A drug

Properties:
- Formula: C16H19ClN2. C4H4O4
- Exact mass: 390.1346
- Mol weight: 390.86

Efficacy:
- Antiallergic, Antipruritic, H1 receptor antagonist

Diseases:
- Perennial and seasonal allergic rhinitis

Targets:
- HRH1

Pathways of the targets:
- Neuroactive ligand-receptor interaction (hsa04080)
- Inflammatory mediator regulation of TRP channels (hsa04750)

Metabolism:
- Enzyme: CYP2D6, CYP3A

Interactions:
- CYP inhibition: CYP2D6

Class:
- Anti-allergic agent
- DG01557  Histamine receptor antagonist
- DG01482  Histamine receptor H1 antagonist
- Metabolizing enzyme substrate
- DG01644  CYP2D6 substrate
- DG01633  CYP3A/CYP3A4 substrate
- Metabolizing enzyme inhibitor
- DG01645  CYP2D6 inhibitor

The drug described above: Dexchlorpheniramine maleate (USP)
KEGG drug D00668
Also called: d-Chlorpheniramine maleate (JP18); Mylaramine (TN); Polaramine (TN)

Classification:
- Anatomical Therapeutic Chemical (ATC) classification > R RESPIRATORY SYSTEM > R06 ANTIHISTAMINES FOR SYSTEMIC USE > R06A ANTIHISTAMINES FOR SYSTEMIC USE > R06AB Substituted alkylamines > R06AB02 Dexchlorpheniramine
- USP drug classification > Respiratory Tract/Pulmonary Agents > Antihistamines > Histamine (H1) Receptor Antagonists, Sedating > Dexchlorpheniramine
- Therapeutic category of drugs in Japan > 4  Agents affecting cellular function > 44  Allergic agents > 441  Antihistamines > 4419  Others
- Classification of Japanese OTC drugs > Agents for nervous and sensory systems > 01 Cold remedy (oral use)
- Classification of Japanese OTC drugs > Agents for nervous and sensory systems > 06 Antivertigo drugs (incl. motion/morning sickness remedies)
- Classification of Japanese OTC drugs > Allergic agents > 52 Antihistamine based drugs
- Classification of Japanese OTC drugs > Agents for otolaryngologic use > 69 Oral medicine for nasal inflammation
- Risk category of Japanese OTC drugs > Second-class OTC drugs > Inorganic and organic chemicals > Chlorphenamine
- Risk category of Japanese OTC drugs > Third-class OTC drugs > Inorganic and organic chemicals > Chlorphenamine
- Drug groups > Anti-allergic agent > DG01557  Histamine receptor antagonist > DG01482  Histamine receptor H1 antagonist > DG01098  Dexchlorpheniramine
- Drug groups > Metabolizing enzyme substrate > DG01644  CYP2D6 substrate > DG01098  Dexchlorpheniramine
- Drug groups > Metabolizing enzyme substrate > DG01633  CYP3A/CYP3A4 substrate > DG01098  Dexchlorpheniramine
- Drug groups > Metabolizing enzyme inhibitor > DG01645  CYP2D6 inhibitor > DG01098  Dexchlorpheniramine
- Drug classes > Anti-allergic agent > DG01482  Histamine receptor H1 antagonist
- Target-based classification of drugs > G Protein-coupled receptors > Rhodopsin family > Histamine > HRH1
- Drugs listed in the Japanese Pharmacopoeia > Chemicals
- Drug metabolizing enzymes and transporters [br08309.html] > Drug metabolizing enzymes
- Rx-to-OTC switch list in the USA [br08315.html]

Comment:
- Same as: C07783
- Therapeutic category: 4419
- ATC code: R06AB02
- Chemical structure group: DG01098
- Product (DG01098): D00668<JP/US>
- Product (mixture): D04447<JP>

Cross-references:
- CAS: 2438-32-6
- PubChem: 7847734
- LigandBox: D00668
- NIKKAJI: J366.554B
